Text mining of the figure suggests these Homo sapiens genes: FADD, BAX, BID, APAF1

Caption: circRNAs function as ceRNAs in the regulation of apoptosis in tumor cells. The expression of c-MYC affects apoptosis. One pathway consists of stabilizing p53 through ARF, whereas a second pathway involves a mechanism independent of the apoptotic pathway involving FasL and DNA damage []; the mechanism of kissing apoptosis involves the activation of the Bcl2-associated X protein (BAX), thereby promoting the release cytochrome C from mitochondria and triggering apoptosis. In this signaling pathway, circRNAs also function as ceRNAs. CircCCDC66 can promote apoptosis by inhibiting miR-93, thereby promoting the expression of c-MYC. However, circUBAP2 can control cancer by reducing Bcl-2 levels as a consequence of sequestering miR-143
Paper: Circular RNAs function as ceRNAs to regulate and control human cancer progression. Yaxian Zhong, et al. Mol Cancer. 2018;17:79. PMC5889847, F3
Pathway figure: CircRNAs function as ceRNAs in the regulation of apoptosis in tumor cells
